Reaction: Aerobactin + 2 ADP + 2 phosphate = N(6)-acetyl-N(6)-hydroxy-L-lysine + 2 ATP + N(2)-citryl-N(6)-acetyl-N(6)-hydroxy-L-lysine + H2O
Not balanced or not checked.

The same reaction in each source database:
- ModelSEED: H2O + 2 ATP + N6-Acetyl-N6-hydroxylysine + N1-citryl-N6-acetyl-N6-hydroxy-L-lysine = 2 ADP + 2 Phosphate + 2 H+ + Aerobactin

Names: aerobactin synthase; RXN-13056.c
EC numbers: 6.3.2.-
Source identifiers: ModelSEED rxn23347
MetaNetX MNXR176580
